Relations of Homo sapiens DDOST in Comparative Toxicogenomics Database, through Pathway Commons
Pathway Commons computed the links between genes from records about chemicals. Many just mean that two genes share a chemical or a treatment in the cited papers.

DDOST has its expression controlled by FGF2 [PMID 37664457].
DDOST is affected by (+)-catechin [PMID 24763279]; 4,4'-sulfonyldiphenol [PMID 34186270]; 5-aza-2'-deoxycytidine [PMID 17630775]; Bisphenol B [PMID 34186270]; CGP 52608 [PMID 28238834]; Selenium [PMID 19244175]; Vitamin E [PMID 19244175]; acrolein [PMID 32699268]; alpha-pinene [PMID 32699268]; benzo[a]pyrene [PMID 27901495]; bisphenol A [PMID 31601247, 34186270]; bisphenol F [PMID 31601247]; cobalt dichloride [PMID 19376846]; copper(II) sulfate [PMID 19549813]; cyclosporin A [PMID 19770486, 20106945, 25270620, 27989131]; doxorubicin [PMID 29803840]; fulvestrant [PMID 31601247]; ivermectin [PMID 32959892]; ouabain [PMID 16412265]; ozone [PMID 32699268]; thapsigargin [PMID 22378314]; tunicamycin [PMID 22378314, 29453283]; volatile organic compound [PMID 32699268].
DDOST is in a complex with RORA.